Ortholog: FAD-dependent halogenase
KEGG ortholog K16431
Symbol: cepH, sgcC3, mdpC3, kedY3
EC: 1.14.19.-

## Reactions catalysed
- (S)-beta-Tyrosyl-[pcp] + FADH2 + Cl- + Oxygen + H+ <=> (S)-3-Chloro-beta-tyrosyl-[pcp] + FAD + 2 H2O (R11368)
- (R)-2-Aza-beta-tyrosyl-[pcp] + FADH2 + Cl- + Oxygen + H+ <=> (R)-2-Aza-3-chloro-beta-tyrosyl-[pcp] + FAD + 2 H2O (R11393)

## Pathways
- Biosynthesis of vancomycin group antibiotics (map01055)
- Biosynthesis of enediyne antibiotics (map01059)
- Metabolic pathways (map01100)
- Biosynthesis of secondary metabolites (map01110)

## Modules
- C-1027 beta-amino acid moiety biosynthesis, tyrosine => 3-chloro-4,5-dihydroxy-beta-phenylalanyl-PCP (M00827)
- Kedarcidin 2-aza-3-chloro-beta-tyrosine moiety biosynthesis, azatyrosine => 2-aza-3-chloro-beta-tyrosyl-PCP (M00832)

## Functional classification
- KEGG Orthology (KO) > Brite Hierarchies > Protein families: metabolism > Polyketide biosynthesis proteins
- Polyketide biosynthesis proteins > Polyketide tailoring proteins > Halogenase

## Cross-references
- COG: COG0644

## References
- Xu L et al. Complete genome sequence and comparative genomic analyses of the vancomycin-producing Amycolatopsis orientalis. BMC Genomics 15:363 (2014) doi:10.1186/1471-2164-15-363
- Lin S et al. Regiospecific chlorination of (S)-beta-tyrosyl-S-carrier protein catalyzed by SgcC3 in the biosynthesis of the enediyne antitumor antibiotic C-1027. J Am Chem Soc 129:12432-8 (2007) doi:10.1021/ja072311g
- Liu W et al. Biosynthesis of the enediyne antitumor antibiotic C-1027. Science 297:1170-3 (2002) PMID:12183628 [sgcC3]
